Organism: Salmonella newport (strain SL254)

Sub-pathway: XMP from xanthine
Step 1 of 1: Xanthine-guanine phosphoribosyltransferase, gene gpt (SNSL254_A0356), UniProt B4SVV9, EC 2.4.2.-, 2.4.2.22
  guanine + 5-phospho-alpha-D-ribose 1-diphosphate => GMP + diphosphate [RHEA:25424]
  xanthine + 5-phospho-alpha-D-ribose 1-diphosphate => XMP + diphosphate [RHEA:10800]
  hypoxanthine + 5-phospho-alpha-D-ribose 1-diphosphate => IMP + diphosphate [RHEA:17973]
  Cofactors: Mg(2+)
  Location: Cell inner membrane; Peripheral membrane protein
  Function: Purine salvage pathway enzyme that catalyzes the transfer of the ribosyl-5-phosphate group from 5-phospho-alpha-D-ribose 1-diphosphate (PRPP) to the N9 position of the 6-oxopurines guanine and xanthine to form the corresponding ribonucleotides GMP (guanosine 5'-monophosphate) and XMP (xanthosine 5'-monophosphate), with the release of PPi. To a lesser extent, also acts on hypoxanthine.
  Evidence for the pathway: by sequence model

Pathway: XMP biosynthesis via salvage pathway (purine metabolism) in Salmonella newport (strain SL254).
